3-oxododecanedioyl-CoA (cpd40702) in ModelSEED biochemistry

formula C33H49N7O20P3S, charge -5; SMILES CC(C)(COP(=O)([O-])OP(=O)([O-])OC[C@H]1O[C@@H](n2cnc3c(N)ncnc32)[C@H](O)[C@@H]1OP(=O)([O-])[O-])[C@@H](O)C(=O)NCCC(=O)NCCSC(=O)CC(=O)CCCCCCCCC(=O)[O-]; InChIKey GTCFNNJOLWAWQQ-HTKIKNFPSA-I

Synonyms: 3'-phosphonatoadenosine 5'-{3-[(3R)-4-({3-[(2-{[11-carboxylato-3-oxoundecanoyl]sulfanyl}ethyl)amino]-3-oxopropyl}amino)-3-hydroxy-2,2-dimethyl-4-oxobutyl] diphosphate}; 3-ketododecanedioyl-CoA(5-); 3-ketododecanedioyl-coenzyme A(5-); 3-oxododecanedioyl-coenzyme A(5-)

ChEBI 76346

Formed in:
- NAD + (3S)-hydroxydodecanedioyl-CoA <=> NADH + H+ + 3-oxododecanedioyl-CoA (rxn50938)
Consumed in:
- CoA + 3-oxododecanedioyl-CoA <=> Acetyl-CoA + decanedioyl-CoA (rxn50939)